Ortholog: Pneumoviridae fusion glycoprotein F0
KEGG ortholog K19261
Symbol: F

## Functional classification
* KEGG Orthology (KO) > Brite Hierarchies > Protein families: signaling and cellular processes > Glycosaminoglycan binding proteins
* KEGG Orthology (KO) > Brite Hierarchies > Viral protein families > Viral proteins
* KEGG Orthology (KO) > Brite Hierarchies > Viral protein families > Viral fusion proteins
* Glycosaminoglycan binding proteins > Heparan sulfate / Heparin > Microbial pathogens
* Viral proteins > -ssRNA viruses > Human metapneumovirus
* Viral fusion proteins > Class I fusion proteins > Pneumoviridae
* Virus entry [br03220.html] > Viral entry protein - human receptor protein interactions
* Virus entry [br03220.html] > Viral entry protein - non-protein receptor interactions

## References
* Collins PL et al. Nucleotide sequence of the gene encoding the fusion (F) glycoprotein of human respiratory syncytial virus. Proc Natl Acad Sci U S A 81:7683-7 (1984) PMID:6096849
* Zhang J et al. Effects of N-linked glycosylation of the fusion protein on replication of human metapneumovirus in vitro and in mouse lungs. J Gen Virol 92:1666-75 (2011) doi:10.1099/vir.0.030049-0
